Cdk4: innate immunity interactions
Curated in InnateDB. Organism: Mus musculus.

- Gata4 interacts with Cdk4 (physical association; Cdk4 dna). chromatin immunoprecipitation assay, heart ventricle, PMID 24858909
- Tbx5 interacts with Cdk4 (physical association; Cdk4 dna). chromatin immunoprecipitation assay, heart ventricle, PMID 24858909